MNXR103632: RE2156

Reaction: acetyl-CoA (MNXM1104266) + L,L-cystathionine (MNXM319) = N-acetyl-L-cystathionine (MNXM168463) + H(+) (MNXM1) + CoA (MNXM727276)
Mass and charge balanced.

The same reaction in each source database:
- BiGG RE2156M (RE2156): Coenzyme A + H+ + N-acetyl-L-cystathionine = Acetyl-CoA + L-Cystathionine
- VMH RE2156M: Acetyl-CoA + L-cystathionine => h + Coenzyme A + N-acetyl-L-cystathionine
